L-methionine biosynthesis via de novo pathway in Citrifermentans bemidjiense (strain ATCC BAA-1014 / DSM 16622 / JCM 12645 / Bem) (Geobacter bemidjiensis)

Class: Amino-acid biosynthesis

Sub-pathway: O-acetyl-L-homoserine from L-homoserine
Step 1 of 1: Homoserine O-acetyltransferase, gene metXA (Gbem_0349), UniProt B5EAS1, EC 2.3.1.31
  L-homoserine + acetyl-CoA = O-acetyl-L-homoserine + CoA [RHEA:13701]
  Location: Cytoplasm
  Function: Transfers an acetyl group from acetyl-CoA to L-homoserine, forming acetyl-L-homoserine.
  Evidence for the pathway: by sequence model
